# FUT4, fucosyltransferase 4 (alpha (1,3) fucosyltransferase, myeloid-specific) (Macaca mulatta)

Lipid-related gene in the LIPID MAPS Proteome Database (LMP014118). Gene ID 698078. UniProt F7ER99.

Alternate names: fucosyltransferase 4 (alpha (1,3) fucosyltransferase, myeloid-specific);
Map Location: chromosome:14
KEGG pathways: Glycosphingolipid biosynthesis - lacto and neolacto series; Metabolic pathways; Other types of O-glycan biosynthesis
GO function: fucosyltransferase activity (IEA)
GO process: protein glycosylation (IEA)
GO component: Golgi cisterna membrane (IEA); cell periphery (IEA); cell surface (IEA); integral component of membrane (IEA)
Domains: Glycosyl transferase, family 10